Eif3f: innate immunity interactions
Curated in InnateDB. Organism: Mus musculus.

- Eed physically associates with Eif3f (physical association). coimmunoprecipitation, stem cell, embryo, PMID 24457600